Signed pathway graph from Reactome. Organism: Homo sapiens.

- GTP activates or gives rise to (+) Cdc42-GTP; GDP; RAC:GTP
- ATP activates or gives rise to (+) pVav1:PIP3:Grb2:CD28; ADP
- Cdc42-GDP activates or gives rise to (+) Cdc42-GTP; GDP
- PAK bound to Rac1 and Cdc42 is a complex of PAK homodimer
- PAK is released or formed from PAK homodimer
- RAC:GDP activates or gives rise to (+) GDP; RAC:GTP
- FYN activates or gives rise to (+) ADP
- CD28:Grb2 is a complex of phospho CD28:B7-1/B7-2, UniProt:P62993-1 GRB2
- Vav1 bound to PIP3 and Grb2:CD28 is a complex of CD28:Grb2, PIP3, VAV1
- Vav1 bound to PIP3 and Grb2:CD28 activates or gives rise to (+) pVav1:PIP3:Grb2:CD28; ADP
- pVav1:PIP3:Grb2:CD28 activates or gives rise to (+) GDP; RAC:GTP

Genes (4): CD28, FYN, GRB2, VAV1

Pathway: CD28 dependent Vav1 pathway